EC 2.3.3.17: methylthioalkylmalate synthase

Reaction catalysed:
- an omega-(methylsulfanyl)-2-oxoalkanoate + acetyl-CoA + H2O = a 2-(omega-methylsulfanyl)alkylmalate + CoA + H(+)
Comments:
- The enzyme, characterized from the plant Arabidopsis thaliana, is involved in the L-methionine side-chain elongation pathway, forming substrates for the biosynthesis of aliphatic glucosinolates.
- Two forms are known - MAM1 catalyzes only only the first two rounds of methionine chain elongation, while MAM3 catalyzes all six cycles, up to formation of L-hexahomomethionine.
Class: Transferases (EC 2.-.-.-) > Acyltransferases (EC 2.3.-.-) > Acyl groups converted into alkyl groups on transfer (EC 2.3.3.-)
Rhea reactions: 4-methylsulfanyl-2-oxobutanoate + acetyl-CoA + H2O = 2-(2-methylsulfanyl)ethylmalate + CoA + H(+) (RHEA:25601); 2-(5-methylsulfanyl)oxopentanoate + acetyl-CoA + H2O = 2-(3-methylsulfanyl)propylmalate + CoA + H(+) (RHEA:25605); an omega-(methylsulfanyl)-2-oxoalkanoate + acetyl-CoA + H2O = a 2-(omega-methylsulfanyl)alkylmalate + CoA + H(+) (RHEA:50624)
Cofactors recorded on its proteins: Mn(2+) (4), Co(2+) (2), Fe(2+) (1)
Pathways recorded on its proteins:
- Secondary metabolite biosynthesis (2)

Swiss-Prot proteins (5 in 2 organisms):
- Arabidopsis thaliana (Mouse-ear cress): MAM1 (Q9FG67), MAM2 (Q8VX04), MAM3 (Q9FN52)
- Eutrema japonicum (Wasabi plant) (Eutrema wasabi): MAM1-1 (P0DO77), MAM1-2 (P0DO78)
